ifit14 (ZFIN:ZDB-GENE-131120-20)
Organism: Danio rerio
Type: Gene Ontology causal activity model

Annotated activities:
- ifit14 acts causally upstream of or within defense response to virus [PMID 24950240]